MIR629 (Homo sapiens): relations recorded in Comparative Toxicogenomics Database

MIR629 is affected by 17beta-estradiol [PMID 22113133]; Benzo[k]fluoranthene [PMID 23993976]; N-acetylsphingosine [PMID 20145152]; Radon [PMID 23294299]; Resveratrol [PMID 20637737, 25605016]; acrolein [PMID 24812010]; cadmium dichloride [PMID 20145152]; calcitriol [PMID 21592394]; cisplatin [PMID 20145152]; cyclosporin A [PMID 27989131]; ethanol [PMID 28545106]; ochratoxin A [PMID 30428381]; potassium bromate [PMID 30559759]; testosterone [PMID 21592394]; tetraphene [PMID 23993976].